# Quetiapine H1-Antihistamine Blood Vessel Constriction Action Pathway (SMP0175020)

Organism: Homo sapiens
Category: Metabolite Pathway / Drug Action

## Proteins
Protein kinase C alpha type (PRKCA, P17252); Histamine H1 receptor (HRH1, P35367); Nitric oxide synthase, endothelial (NOS3, P29474); Voltage-dependent P/Q-type calcium channel subunit alpha-1A (CACNA1A, O00555); Voltage-dependent L-type calcium channel subunit beta-1 (CACNB1, Q02641); Voltage-dependent calcium channel subunit alpha-2/delta-2 (CACNA2D2, Q9NY47); Inositol 1,4,5-trisphosphate receptor type 1 (ITPR1, Q14643); Myosin light chain 3 (MYL3, P08590); Calmodulin-1 (CALM1, P0DP23); Myosin light chain kinase, smooth muscle (MYLK, Q15746); Phospholipase; Calmodulin

## Genes in the diagram
GNAQ, PLCB1, PPP1CB

## Compounds and other labels in the diagram
Activation; Calcium; Citrulline; diacylglycerol; FAD; Flavin Mononucleotide; Histamine; Hydrogen Ion; Inhibition; Inositol 1,4,5-trisphosphate; L-Arginine; Magnesium; Manganese; NADP; NADPH; Nitric oxide; Oxygen; Phosphatidylinositol 4,5-bisphosphate; Protein; Quetiapine; Tetrahydrobiopterin; Water

## Summary
Quetiapine is an H1-antihistamine. H1-antihistamines interfere with the agonist action of histamine at the H1 receptor and are administered to attenuate inflammatory process in order to treat conditions such as allergic rhinitis, allergic conjunctivitis, and urticaria. H1-antihistamines act on H1 receptors in T-cells to inhibit the immune response, in blood vessels to constrict dilated blood vessels, and in smooth muscles of lungs and intestines to relax those muscles. Allergies causes blood vessel dilation which causes swelling (edema) and fluid leakage. Quetiapine inhibits the H1 histamine receptor on blood vessel endothelial cells. This normally activates the Gq signalling cascade which activates phospholipase C which catalyzes the production of Inositol 1,4,5-trisphosphate (IP3) and Diacylglycerol (DAG). Because of the inhibition, IP3 doesn't activate the release of calcium from the sarcoplasmic reticulum, and DAG doesn't activate the release of calcium into the cytosol of the endothelial cell. This causes a low concentration of calcium in the cytosol, and it, therefore, cannot bind to calmodulin. Calcium bound calmodulin is required for the activation of the calmodulin-binding domain of nitric oxide synthase. The inhibition of nitric oxide synthesis prevents the activation of myosin light chain phosphatase. This causes an accumulation of myosin light chain-phosphate which causes the muscle to contract and the blood vessel to constrict, decreasing the swelling and fluid leakage from the blood vessels caused by allergens.

## References
PMID 22035879, PMID 7913608, PMID 2174351, PMID 26499181, PMID 11752352, PMID 6701456, PMID 6387510, PMID 1678430, PMID 4074605, PMID 6449094, PMID 6385987, PMID 7925473, PMID 12508121, PMID 3417683, PMID 3357795, PMID 2789520, PMID 11118617